# acetyl-CoA carboxylase biotin carboxyl carrier protein
KEGG ortholog K02160
Symbol: accB, bccP

## Reactions catalysed
ATP + Acetyl-CoA + HCO3- <=> ADP + Orthophosphate + Malonyl-CoA (R00742)

## Pathways
Fatty acid biosynthesis (map00061)
Pyruvate metabolism (map00620)
Propanoate metabolism (map00640)
Carbon fixation pathways in prokaryotes (map00720)
Metabolic pathways (map01100)
Biosynthesis of secondary metabolites (map01110)
Microbial metabolism in diverse environments (map01120)
Carbon metabolism (map01200)
Fatty acid metabolism (map01212)

## Modules
Fatty acid biosynthesis, initiation (M00082)
3-Hydroxypropionate bi-cycle (M00376)

## Genes in model organisms
Arabidopsis thaliana (thale cress): BCCP2, CAC1
Escherichia coli K-12 MG1655: accB
Bacillus subtilis subsp. subtilis 168: yngHB, accB
Mycobacterium tuberculosis H37Rv: TB7.3
Pseudomonas aeruginosa PAO1: PA0493, accB
Synechocystis sp. PCC 6803: accB

## Cross-references
COG: COG0511
